Text mining of the figure suggests these Homo sapiens genes: C3, C5, IL1B, MTOR, CGAS

Caption: Potential Targets for Directed Pharmacological Interventions to Prevent Immunotoxicities and Lower the Risk of Innate and Adaptive Immune Responses in Viral Vector Gene TransferImmunoglobulins in red indicate blockage of a pathway with a monoclonal antibody. Abbreviations are as follows: cGAS, cyclic guanosine monophosphate-AMP synthase; CTL, cytotoxic T lymphocyte; DC, dendritic cell; IL, interleukin; INF, interferon; MDA5, melanoma differentiation-associated protein 5; MF, macrophage; mTOR, mammalian target of rapamycin; RIG-I, retinoic acid-inducible gene I; Teff, effector T cell; TLR, Toll-like receptor; and Treg, regulatory T cell. Receptor for a specific cytokine is indicated with “R” after the cytokine name.
Paper: Immune Responses to Viral Gene Therapy Vectors. Jamie L. Shirley, et al. Mol Ther. 2020 Mar 4;28(3):709-722. PMC7054714, F5
Pathway figure: Immune Responses to Viral Gene Therapy Vectors
